glycine/sarcosine N-methyltransferase
Rhea reaction RHEA:32463

Enzyme classification: EC 2.1.1.156, glycine/sarcosine N-methyltransferase
Equation: glycine + 2 S-adenosyl-L-methionine = N,N-dimethylglycine + 2 S-adenosyl-L-homocysteine + 2 H(+)
Left side:
- glycine [glycine zwitterion]: CHEBI:57305; formula C2H5NO2, charge 0; SMILES [NH3+]CC(=O)[O-]
- 2 x S-adenosyl-L-methionine [S-adenosyl-L-methionine zwitterion]: CHEBI:59789; formula C15H23N6O5S, charge 1; SMILES C[S+](CC[C@H]([NH3+])C(=O)[O-])C[C@H]1O[C@@H](n2cnc3c(N)ncnc32)[C@H](O)[C@@H]1O
Right side:
- N,N-dimethylglycine [N,N-dimethylglycine zwitterion]: CHEBI:58251; formula C4H9NO2, charge 0; SMILES C[NH+](C)CC(=O)[O-]
- 2 x S-adenosyl-L-homocysteine [S-adenosyl-L-homocysteine zwitterion]: CHEBI:57856; formula C14H20N6O5S, charge 0; SMILES Nc1ncnc2c1ncn2[C@@H]1O[C@H](CSCC[C@H]([NH3+])C(=O)[O-])[C@@H](O)[C@H]1O
- 2 x H(+) [hydron]: CHEBI:15378; formula H, charge 1; SMILES [H+]
Reaction SMILES (left to right): [NH3+]CC(=O)[O-].C[S+](CC[C@H]([NH3+])C(=O)[O-])C[C@H]1O[C@@H](N2C=NC3=C2N=CN=C3N)[C@H](O)[C@@H]1O.C[S+](CC[C@H]([NH3+])C(=O)[O-])C[C@H]1O[C@@H](N2C=NC3=C2N=CN=C3N)[C@H](O)[C@@H]1O>>C[NH+](C)CC(=O)[O-].NC1=NC=NC2=C1N=CN2[C@@H]1O[C@H](CSCC[C@H]([NH3+])C(=O)[O-])[C@@H](O)[C@H]1O.NC1=NC=NC2=C1N=CN2[C@@H]1O[C@H](CSCC[C@H]([NH3+])C(=O)[O-])[C@@H](O)[C@H]1O.[H+].[H+]
Status: approved, chemically balanced.
Cross-references: MetaCyc RXN-13404; KEGG R10060
Comment: Multi-step reaction: RHEA:19937 + RHEA:15453.

Enzymes curated in Swiss-Prot (4 proteins, 4 organisms):
- Aphanothece halophytica: Glycine/sarcosine N-methyltransferase (Q83WC4; physiological direction left-to-right; experimental; PMID:12466265)
- Halorhodospira halochloris (Ectothiorhodospira halochloris): Glycine/sarcosine N-methyltransferase (Q9KJ22; physiological direction left-to-right; experimental; PMID:10896953, PMID:11319079)
- Parasynechococcus marenigrum (strain WH8102): bsmA, Glycine/sarcosine N-methyltransferase (Q7U4Z8; physiological direction left-to-right; experimental; PMID:17019606)
- Actinopolyspora halophila: Glycine/sarcosine/dimethylglycine N-methyltransferase (Q9KJ20; physiological direction left-to-right; curator inference; PMID:10896953)

Literature: PMID:10896953, PMID:12466265, PMID:11319079, PMID:17019606
